PDK4: innate immunity interactions
Curated in InnateDB. Organism: Homo sapiens.

PDK4 interacts with E2F1 (physical association; PDK4 dna). chromatin immunoprecipitation assay, myofibroblast cell, heart ventricle, PMID 21625432